# Pyridostigmine bromide (JP18/USP/INN)
KEGG drug D00487
Also called: Mestinon (TN)

## Properties
* Formula: C9H13N2O2. Br
* Exact mass: 260.0160
* Mol weight: 261.12

## Efficacy
* Acetylcholinesterase inhibitor

## Diseases
* Myasthenia gravis

## Targets
* ACHE

## Pathways of the targets
* Glycerophospholipid metabolism (hsa00564)
* Cholinergic synapse (hsa04725)

## Class
* Neuropsychiatric agent
* DG01595  Cholinesterase inhibitor
* DG01593  Acetylcholinesterase inhibitor
* DG01719  Parasympathomimetic agent

## Products
* PYRIDOSTIGMINE BROMIDE (Alvogen), PYRIDOSTIGMINE BROMIDE (American Health Packaging), PYRIDOSTIGMINE BROMIDE (American Health Packaging), PYRIDOSTIGMINE BROMIDE (Amneal Pharmaceuticals NY LLC), PYRIDOSTIGMINE BROMIDE (Amneal Pharmaceuticals of New York LLC), PYRIDOSTIGMINE BROMIDE (Amneal Pharmaceuticals of New York LLC), PYRIDOSTIGMINE BROMIDE (AvPAK), PYRIDOSTIGMINE BROMIDE (Cadila Healthcare Limited), PYRIDOSTIGMINE BROMIDE (Eywa Pharma), PYRIDOSTIGMINE BROMIDE (Major Pharmaceuticals), PYRIDOSTIGMINE BROMIDE (McKesson Corporation dba SKY Packaging), PYRIDOSTIGMINE BROMIDE (Method Pharmaceuticals), PYRIDOSTIGMINE BROMIDE (NuCare Pharmaceuticals), PYRIDOSTIGMINE BROMIDE (Oceanside Pharmaceuticals), PYRIDOSTIGMINE BROMIDE (Oceanside Pharmaceuticals), PYRIDOSTIGMINE BROMIDE (Oceanside Pharmaceuticals), PYRIDOSTIGMINE BROMIDE (Rising Pharmaceuticals), PRYIDOSTIGMINE BROMIDE (Trigen Laboratories LLC), PYRIDOSTIGMINE BROMIDE (VistaPharm), PYRIDOSTIGMINE BROMIDE (Zydus Pharmaceuticals (USA)), PYRIDOSTIGMINE (Novitium Pharma LLC)

## Classification
* Anatomical Therapeutic Chemical (ATC) classification > N NERVOUS SYSTEM > N07 OTHER NERVOUS SYSTEM DRUGS > N07A PARASYMPATHOMIMETICS > N07AA Anticholinesterases > N07AA02 Pyridostigmine
* USP drug classification > Antimyasthenic Agents > Pyridostigmine
* Therapeutic category of drugs in Japan > 1  Agents affecting nervous system and sensory organs > 12  Agents affecting peripheral nervous system > 123  Autonomic nervous system agents > 1233  Neostigmines
* Drug groups > Neuropsychiatric agent > DG01595  Cholinesterase inhibitor > DG01593  Acetylcholinesterase inhibitor > DG00988  Pyridostigmine
* Drug groups > Neuropsychiatric agent > DG01719  Parasympathomimetic agent > DG00988  Pyridostigmine
* Target-based classification of drugs > Enzymes > Hydrolases (EC3) > Carboxylic-ester hydrolases > ACHE
* Drugs listed in the Japanese Pharmacopoeia > Chemicals

## Comment
* Physostigmine derivative
* Therapeutic category: 1233
* ATC code: N07AA02
* Chemical structure group: DG00988
* Product (DG00988): D00487<JP/US>

## Cross-references
* CAS: 101-26-8
* PubChem: 7847553
* LigandBox: D00487
* NIKKAJI: J252.883E
